SynGO synapse annotation of Cdk5
Organism: Rattus norvegicus
Type: Gene Ontology causal activity model
Rationale: Combination of knock down and pharmacological inhibitions along with function measures of presynaptic calcium influx shows that CDK5 normally constrains the activity of voltage-gated Ca channels. 23/01/2017 Pim - Fig.1 KD of CNa has negative effect on SV exocytosis - Fig.2 KD/agonist of CDK5 has positive effect on SV exocytosis - Fig.2 Effect of CDK5 and CNa is via VGCCs (shown via VGCC inhibition) - Fig.3/4/5/6 CNa and CDK5 activities affect presynaptic Ca influx. Experimental description: Hippocampal CA3-CA1 regions were dissected from 1- to 2-d-old Sprague Dawley rats, dissociated, and plated onto poly-ornithine-coated glass for 14-21 d as described previously (Ryan, 1999).

Annotated activities:
1. activity of Cdk5 [RNAi, cell-based assay, genetically encoded fluorescent electrophysiology assay, immunodetection assay: PMID 23699505]
   part of: regulation of presynaptic cytosolic calcium ion concentration (occurs in hippocampal formation) [PMID 23699505]

Gene products: Cdk5